Text mining of the figure suggests these Homo sapiens genes: CRYAA, CRYBB1, PAX6, PROX1, HSF4

Caption: Lens cell differentiation (light-moderate-dark blue contours) is illustrated at mouse embryonic stages E10.5, E11.5, E12.5, and E14.5. The individual GRNs are formed from the “core” GRN comprised of a feed-forward loop consisting of Pax6, c-Maf, and αA-crystallin [] from E10.5. From E11.5 in posterior cells of the lens vesicle, FGF signaling activates the αA-crystallin indirectly via a regulatory region in the c-Maf promoter and through both the αA-crystallin upstream enhancer DCR1 [] and promoter []. Transcriptional regulation of βB1-crystallin is comprised from the common “core” module, expanded by a Pax6 → Prox1 module [] active from E12.5. Expression of γA-crystallin requires Sox1 [, ] and from E14.5 is further augmented by Hsf4 [] and the FGF/MAPK pathway []. Other regulatory layers are involved as Hsf4 inhibits the expression of Fgf1, Fgf4, Fgf7, and Fgfr1 [], and Prox1 regulates the expression of Fgfr3, Fgfrl1, and Lctl and its expression is downstream of FGF/MAPK cascade [].
Paper: Signaling and gene regulatory networks in mammalian lens development. Ales Cvekl, et al. Trends Genet. ;33(10):677-702. PMC5627649, Figure 4
Pathway figure: Signaling and gene regulatory networks in mammalian lens development
